Synaptobrevin homolog 1 (SNC1, YAL030W, UniProt P31109)

Organism: Saccharomyces cerevisiae S288C
Location: Endomembrane system; Single-pass type IV membrane protein.
General function: Involved in SNAP receptor activity
Specific function: SNC1 and SNC2 are vesicle-targeting proteins essential for normal secretory traffic between the Golgi and the plasma membrane. They may also be involved in vesicle fusion

Gene Ontology
Component: membrane part; intrinsic to membrane; integral to membrane; cell part
Process: establishment of localization; transport; vesicle-mediated transport

References
PMID 1316605, PMID 7731988, PMID 12872131, PMID 15973437